A KEGG ortholog group

Functional classification:
  KEGG Orthology (KO) > Brite Hierarchies > Protein families: signaling and cellular processes > Cilium and associated proteins
  Cilium and associated proteins > Motile cilia and associated proteins > Sperm associated proteins

Name of this ortholog: postacrosomal sheath WW domain-binding protein
KEGG ortholog K22532
Symbol: WBP2NL

Genes in model organisms:
  Homo sapiens (human): WBP2NL
  Mus musculus (house mouse): Wbp2nl
  Rattus norvegicus (rat): Wbp2nl
  Danio rerio (zebrafish): wbp2nl

References:
  Wu AT et al. PAWP, a sperm-specific WW domain-binding protein, promotes meiotic resumption and pronuclear development during fertilization. J Biol Chem 282:12164-75 (2007) doi:10.1074/jbc.M609132200
